SOX10 (Homo sapiens): relations recorded in Comparative Toxicogenomics Database
This database curates links between chemicals and genes. Its gene-to-gene pairs are inferred by rule, often only because both genes are linked to the same chemical, so the cited papers may not show a direct effect.

SOX10 has its expression controlled by EGF [PMID 17196394]; NOG [PMID 17196394, 27188386].
SOX10 is affected by FR900359 [PMID 37730182]; all-trans-retinoic acid [PMID 17196394]; benzo[a]pyrene [PMID 27901495, 30157460]; bis(2-ethylhexyl) phthalate [PMID 31163220]; calcitriol [PMID 26485663]; dexamethasone [PMID 34742744]; dorsomorphin [PMID 27188386]; folic acid [PMID 34742744]; lead(0) [PMID 19921347]; methylmercury chloride [PMID 19651682, 28001369]; nickel atom [PMID 24768652, 25583101]; panobinostat [PMID 26272509, 27188386]; phenylmercury acetate [PMID 27188386]; trichostatin A [PMID 24935251, 26272509, 27188386]; valproic acid [PMID 21427059, 23179753, 24383497, 26272509, 27188386, 28001369 and 1 more]; vorinostat [PMID 26272509, 27188386].